Reaction: H+ + NADPH + t-Butyl-p-benzoquinone <-> NADP+ + t-Butyl-p-hydrobenzoquinone (SABIO-RK)

Rattus norvegicus: 3alpha-hydroxysteroid dehydrogenase (A-specific) (EC 1.1.1.213), Akr1c9 (P23457). Source: Purification and some properties of two enzymes from rat liver cytosol that catalyze carbonyl reduction of 6-tert-butyl-2, 3-epoxy-5-cyclohexene-1,4-dione, a metabolite of 3-tert-butyl-4-hydroxyanisole (PMID 9882448).
  t-Butyl-p-benzoquinone + H+ + NADPH => NADP+ + t-Butyl-p-hydrobenzoquinone; tissue liver; rate law Michaelis-Menten; pH 6, 30 °C; concentration(NADPH) 0.00016 M, Km(t-Butyl-p-benzoquinone) 0.000124 M, Vmax 7.267e-05 katal g^-1, concentration(t-Butyl-p-benzoquinone) 0.001 M
Rattus norvegicus: 3(or 17)beta-hydroxysteroid dehydrogenase (EC 1.1.1.51), Akr1c12 (Q2MHD9). Source: Purification and some properties of two enzymes from rat liver cytosol that catalyze carbonyl reduction of 6-tert-butyl-2, 3-epoxy-5-cyclohexene-1,4-dione, a metabolite of 3-tert-butyl-4-hydroxyanisole (PMID 9882448).
  t-Butyl-p-benzoquinone + H+ + NADPH => NADP+ + t-Butyl-p-hydrobenzoquinone; tissue liver; rate law Michaelis-Menten; pH 6, 30 °C; Km(t-Butyl-p-benzoquinone) 3.5e-05 M, concentration(t-Butyl-p-benzoquinone) 0.001 M, concentration(NADPH) 0.00016 M, Vmax 7.333e-06 katal g^-1